Organism: Homo sapiens
Source: OmniPath curated transcription factor targets

Targets, with the resources that list them (1):
- ICAM1 (intercellular adhesion molecule 1): CollecTRI, PAZAR, SIGNOR, TFactS; PMID 12761502

Transcription factor: FEV (FEV transcription factor, ETS family member)
